Hepatitis B Virus e Antigen and Viral Persistence
Hepatitis B Virus e Antigen and Viral Persistence. Kuen-Nan Tsai, et al. Curr Opin Virol. ;51:158-163. PMC8643334, F1

Immunomodulatory activities of HBeAg. (A) If Kupffer cells of the offspring are pre-exposed to maternal HBeAg either in utero or immediately after birth, they will undergo the M2 polarization when they are exposed to HBeAg again. M2 Kupffer cells have an increased expression level of PD-L1 and can suppress HBV-specific CD8+ T cells. In contrast, naïve Kupffer cells without the prior exposure to maternal HBeAg will undergo the M1 polarization when they are exposed to HBeAg to activate T cells. (B) HBeAg can reduce the mobility of monocytes and neutrophils, stimulate the expansion of mMDSCs via PBMCs to impair T cell functions, induce the miR-212–3p expression to regulate the activity of macrophages, and induce the expression of IL-10 in regulatory T (Treg) cells to suppress NK cells. (C) HBeAg can suppress TLR2 signaling and NF-κB signaling, induce the expression of soluble Fas (sFas) and suppress the expression of membrane-associated Fas (mFas), and induce the expression of SOCS2 to suppress the IFN signaling pathway.

Automatic matches of the figure's words to Homo sapiens gene names (unchecked): TNF, IL1B, TLR2
